PtsG-EIIBC (cpd16176) in ModelSEED biochemistry

Formed in:
- D-Glucose [inside] + PtsG-EIIBC-phosphate [outside] <=> D-glucose-6-phosphate [outside] + PtsG-EIIBC [outside] (rxn11104)
Consumed in:
- PtsG-EIIBC + PtsG-EIIA-phosphate <=> PtsG-EIIBC-phosphate + PtsG-EIIA (rxn11170)